# Inorganic ion transport and metabolism

Organism: Bacteria and Archaea
Source: COG database 2024

Orthologous groups:
- ArsA: Anion-transporting ATPase, ArsA/GET3 family (COG0003)
- AmtB: Ammonia channel protein AmtB (COG0004)
- NhaP: NhaP-type Na+/H+ or K+/H+ antiporter (COG0025)
- ClcA: H+/Cl- antiporter ClcA (COG0038)
- FieF: Divalent metal cation (Fe/Co/Zn/Cd) efflux pump (COG0053)
- CysI: Sulfite reductase, beta subunit (hemoprotein) (COG0155)
- TrkG: Trk-type K+ transport system, membrane component (COG0168)
- PstS: ABC-type phosphate transport system, periplasmic component (COG0226)
- CynT: Carbonic anhydrase (COG0288)
- PitA: Phosphate/sulfate permease (COG0306)
- CbiM: ABC-type Co2+ transport system, permease component (COG0310)
- FeoB: Fe2+ transporter FeoB (COG0370)
- KatG: Catalase (peroxidase I) (COG0376)
- ChaA: Cation (Ca2+/Na+/K+)/H+ antiporter ChaA (COG0387)
- FetB: ABC-type iron transport system FetAB, permease component (COG0390)
- ZupT: Zinc transporter ZupT (COG0428)
- MgtA: Magnesium-transporting ATPase (P-type) (COG0474)
- KefB: Kef-type K+ transport system, membrane component KefB (COG0475)
- KhtT: K+/H+ antiporter KhtSTU, c-di-AMP-binding regulatory subunit KhtT, contains RCK_C (TrkA_C) domain (COG0490)
- CysC: Adenylylsulfate kinase or related kinase (COG0529)
- ECM27: Ca2+/Na+ antiporter (COG0530)
- CysU: ABC-type sulfate transport system, permease component (COG0555)
- TrkA: Trk/Ktr K+ transport system regulatory component TrkA/KtrA/KtrC, RCK domain (COG0569)
- PstC: ABC-type phosphate transport system, permease component (COG0573)
- PstA: ABC-type phosphate transport system, permease component (COG0581)
- CorA: Mg2+ and Co2+ transporter CorA (COG0598)
- TauC: ABC-type nitrate/sulfonate/bicarbonate transport system, permease component (COG0600)
- SodA: Superoxide dismutase (COG0605)
- PspE: Rhodanese-related sulfurtransferase (COG0607)
- FepD: ABC-type Fe3+-siderophore transport system, permease component (COG0609)
- FepB: ABC-type Fe3+-hydroxamate transport system, periplasmic component (COG0614)
- SUL1: Sulfate permease or related transporter, MFS superfamily, contains STAS domain (COG0659)
- YbhL: Integral membrane protein YbhL, putative Ca2+ regulator, Bax inhibitor (BI-1)/TMBIM family (COG0670)
- FTR1: High-affinity Fe2+/Pb2+ permease (COG0672)
- YraQ: Arsenite and antimonite resistance protein ArsP/YraQ, UPF0718 family (COG0701)
- PhoU: Phosphate uptake regulator PhoU (COG0704)
- TauA: ABC-type nitrate/sulfonate/bicarbonate transport system, periplasmic component (COG0715)
- ModA: ABC-type molybdate transport system, periplasmic Mo-binding protein ModA (COG0725)
- TauE: Sulfite exporter TauE/SafE/YfcA and related permeases, UPF0721 family (COG0730)
- Fur: Fe2+ or Zn2+ uptake regulation protein Fur/Zur (COG0735)
- HugZ: Putative heme iron utilization protein, contains PNPOx domain (COG0748)
- KatE: Catalase (COG0753)
- ACR3: Arsenite efflux pump ArsB, ACR3 family (COG0798)
- ZnuA: ABC-type Zn uptake system ZnuABC, Zn-binding component ZnuA (COG0803)
- Ppk: Polyphosphate kinase (COG0855)
- TerC: Tellurite resistance membrane protein TerC (COG0861)
- MnhC: Multisubunit Na+/H+ antiporter, MnhC subunit (COG1006)
- ArsB: Na+/H+ antiporter NhaD or related arsenite permease (COG1055)
- ZnuB: ABC-type Mn2+/Zn2+ transport system, permease component (COG1108)
- TauB: ABC-type nitrate/sulfonate/bicarbonate transport system, ATPase component (COG1116)
- PstB: ABC-type phosphate transport system, ATPase component (COG1117)
- CysA: ABC-type sulfate/molybdate transport systems, ATPase component (COG1118)
- ModF: ABC-type molybdenum transport system, ATPase component ModF/photorepair protein PhrA (COG1119)
- FepC: ABC-type cobalamin/Fe3+-siderophores transport system, ATPase component (COG1120)
- ZnuC: ABC-type Mn2+/Zn2+ transport system, ATPase component (COG1121)
- EcfA2: Energy-coupling factor transporter ATP-binding protein EcfA2 (COG1122)
- FbpB: ABC-type Fe3+ transport system, permease component (COG1178)
- CysQ: 3'-Phosphoadenosine 5'-phosphosulfate (PAPS) 3'-phosphatase (COG1218)
- Kch: Voltage-gated potassium channel Kch (COG1226)
- CzcD: Co/Zn/Cd efflux system component (COG1230)
- YgaA: Membrane protein YqaA involved in indium extrusion, DedA family, contains VTT domain (COG1238)
- ChlD: vWFA (von Willebrand factor type A) domain of Mg and Co chelatases (COG1240)
- MpfA: Mg2+ efflux pump MpfA, contains CBS pair and CorC-HlyC domains, TlyC/UPF0053 family (COG1253)
- PcoD: Putative copper export protein (COG1276)
- NptA: Na+/phosphate symporter (COG1283)
- SapB: Magnesium uptake protein YhiD/SapB, involved in acid resistance (COG1285)
- MnhG: Multisubunit Na+/H+ antiporter, MnhG subunit (COG1320)
- CutA1: Divalent cation tolerance protein CutA (COG1324)
- YkaA: Phosphate transport regulator YkaA, distantly related to PhoU, UPF0111/DUF47 family (COG1392)
- ArsC: Arsenate reductase or related protein, glutaredoxin family (COG1393)
- Intracellular sulfur oxidation protein, DsrE/DsrF family (COG1416)
- NlpA: ABC-type metal ion transport system, periplasmic component/surface antigen (COG1464)
- CynS: Cyanate lyase (COG1513)
- FtnA: Ferritin (COG1528)
- Sbp: ABC-type sulfate transport system, periplasmic component (COG1613)
- CirA: Outer membrane receptor protein, Fe transport (COG1629)
- YhjR: Rubrerythrin, includes spore coat protein YhjR (COG1633)
- XkdP: Cytoplasmic potassium-binding protein Kbp/XkdP/YgaU, contains LysM domain (COG1652)
- Rubr: Rubredoxin (COG1773)
- PhoA: Alkaline phosphatase (COG1785)
- Ccc1: Predicted Fe2+/Mn2+ transporter, VIT1/CCC1 family (COG1814)
- MgtE2: Permease, similar to cation transporters (COG1824)
- MnhE: Multisubunit Na+/H+ antiporter, MnhE subunit (COG1863)
- YvgK: Periplasmic molybdate-binding protein/domain (COG1910)
- MntH: Mn2+, Fe2+, or oxoproline transporter MntH/PxpG, NRAMP family (COG1914)
- FeoA: Fe2+ transport protein FeoA (COG1918)
- CbiN: ABC-type cobalt transport system, periplasmic component (COG1930)
- CyaY: Fe-S cluster assembly protein CyaY, frataxin homolog (COG1965)
- MntP: Putative Mn2+ efflux pump MntP (COG1971)
- SodC: Cu/Zn superoxide dismutase (COG2032)
- MET3: ATP sulfurylase (sulfate adenylyltransferase) (COG2046)
- ChrA: Chromate transport protein ChrA (COG2059)
- KdpA: K+-transporting ATPase, KdpA subunit (COG2060)
- CzcO: Predicted flavoprotein CzcO associated with the cation diffusion facilitator CzcD (COG2072)
- MnhB: Multisubunit Na+/H+ antiporter, MnhB subunit (COG2111)
- FocA: Formate/nitrite transporter FocA, FNT family (COG2116)
- YciW: Alkylhydroperoxidase family enzyme, contains CxxC motif (COG2128)
- NirD: Ferredoxin subunit of nitrite reductase or a ring-hydroxylating dioxygenase (COG2146)
- KdpC: K+-transporting ATPase, KdpC subunit (COG2156)
- Bfr: Bacterioferritin (cytochrome b1) (COG2193)
- MnhF: Multisubunit Na+/H+ antiporter, MnhF subunit (COG2212)
- RcnA: ABC-type nickel/cobalt efflux system, permease component RcnA (COG2215)
- KdpB: K+ transport ATPase, ATPase subunit KdpB (COG2216)
- ZntA: Cation-transporting P-type ATPase (COG2217)
- DsrA: Dissimilatory sulfite reductase (desulfoviridin), alpha and beta subunits (COG2221)
- NarK: Nitrate/nitrite transporter NarK (COG2223)
- MgtE: Mg/Co/Ni transporter MgtE (contains CBS domain) (COG2239)
- YjbI: Truncated hemoglobin YjbI (COG2346)
- CopC: Copper-binding protein CopC (methionine-rich) (COG2372)
- ViuB: NADPH-dependent ferric siderophore reductase, contains FAD-binding and SIP domains (COG2375)
- Fes: Enterochelin esterase or related enzyme (COG2382)
- YjiA: Zn/Ni/Co-binding GTPase YjiA, predicted metallochaperone, CobW/Nha3/YciC family (COG2403)
- CopZ: Copper chaperone CopZ (COG2608)
- CynX: Cyanate permease (COG2807)
- EfeO: Iron uptake system EfeUOB, periplasmic (or lipoprotein) component EfeO/EfeM (COG2822)
- EfeB: Periplasmic deferrochelatase/peroxidase EfeB (COG2837)
- YqgC: Membrane protein involved in Mn homeostasis, YqgC/DUF456 family (COG2839)
- Copper(I)-binding protein (COG2847)
- YadS: Trimeric intracellular cation channel, TRIC family (COG2860)
- CysN: Sulfate adenylyltransferase subunit 1, EFTu-like GTPase family (COG2895)
- SseA: 3-mercaptopyruvate sulfurtransferase SseA, contains two rhodanese domains (COG2897)
- TerC2: Uncharacterized TerC-related membrane protein, DUF475 domain (COG2899)
- Bfd: Bacterioferritin-associated ferredoxin (COG2906)
- YggX: Fe-S cluster biosynthesis and repair protein YggX (COG2924)
- ApaG: Uncharacterized conserved protein ApaG affecting Mg2+/Co2+ transport (COG2967)
- TupB: ABC-type tungstate transport system, permease component (COG2998)
- YchJ: Iron-binding protein YchJ, contains N- and C-terminal SEC-C domains (COG3012)
- PPPi: Inorganic triphosphatase YgiF, contains CYTH and CHAD domains (COG3025)
- AslA: Arylsulfatase A or related enzyme, AlkP superfamily (COG3119)
- CutC: Copper homeostasis protein CutC (COG3142)
- Kup: K+ uptake protein Kup (COG3158)
- MgtC: Membrane component of predicted Mg2+ transport system, contains DUF4010 domain (COG3174)
- PiuB: Integral membrane siderophore reductase FoxB, contains PepSY domain (COG3182)
- PhnD: ABC-type phosphate/phosphonate transport system, periplasmic component (COG3221)
- HemO: Heme oxygenase (COG3230)
- NorB: Nitric oxide reductase large subunit (COG3256)
- TsdA: Thiosulfate dehydrogenase TsdA, contains C-terminal cytochrome c domain (COG3258)
- NrfD: Nitrite/polysulfide reductase, membrane component NrfD/PsrC (COG3301)
- NrfA: Formate-dependent nitrite reductase, periplasmic cytochrome c552 subunit (COG3303)
- YecA: Iron-binding protein YecA, UPF0149 family, contains C-terminal SEC-C domain (COG3318)
- Cah: Carbonic anhydrase (COG3338)
- YHS: Heavy metal-bindng TRASH/YHS domain, predicted Cu/Ag/Zn metallochaperone (COG3350)
- HoxN: High-affinity nickel/cobalt permease (COG3376)
- NosD: Nitrous oxide reductase accessory protein NosD, contains tandem CASH domains (COG3420)
- ZinT: Periplasmic Zn/Cd-binding protein ZinT (COG3443)
- PhnM: Alpha-D-ribose 1-methylphosphonate 5-triphosphate diphosphatase PhnM (COG3454)
- PhoD: Phosphodiesterase/alkaline phosphatase D (COG3540)
- CopM: Copper/silver metallochaperone CopM, DUF305 family (COG3544)
- CotJC: Mn-containing catalase (includes spore coat protein CotJC) (COG3546)
- TehB: Tellurite resistance protein TehB, SAM-dependent methylase, cupin superfamily (COG3615)
- PhnG: Alpha-D-ribose 1-methylphosphonate 5-triphosphate synthase subunit PhnG (COG3624)
- PhnH: Alpha-D-ribose 1-methylphosphonate 5-triphosphate synthase subunit PhnH (COG3625)
- PhnI: Alpha-D-ribose 1-methylphosphonate 5-triphosphate synthase subunit PhnI (COG3626)
- PhnJ: Alpha-D-ribose 1-methylphosphonate 5-phosphate C-P lyase PhnJ (COG3627)
- PhnC: ABC-type phosphate/phosphonate transport system, ATPase component (COG3638)
- PhnE: ABC-type phosphate/phosphonate transport system, permease component (COG3639)
- PcoB: Uncharacterized conserved protein involved in copper resistance (COG3667)
- YciF: Iron homeostasis protein YciF (ferroxidase) (COG3685)
- CusA: Cu/Ag efflux pump CusA (COG3696)
- AphA: Acid phosphatase, class B (COG3700)
- ChaC2: Gamma-glutamylcyclotransferase ChaC2 (glutathione degradation) (COG3703)
- FecR: Periplasmic ferric-dicitrate binding protein FecR, regulates iron transport (COG3712)
- HemS: Putative heme degradation protein (COG3720)
- OprP: Phosphate-selective porin (COG3746)
- YneE: Predicted membrane chloride channel, bestrophin family (COG3781)
- TerB: Tellurite resistance protein TerB (COG3793)
- Predicted Co/Zn/Cd cation transporter, cation efflux family (COG3965)
- Predicted ferric reductase (COG4097)
- YnbB: Cystathionine beta-lyase family protein involved in aluminum resistance (COG4100)
- TerB2: Tellurite/oxyanion resistance protein, TerB superfamily (COG4103)
- PhnK: ABC-type phosphonate transport system, ATPase component PhnK (COG4107)
- FhuF: Ferric iron reductase protein FhuF, involved in iron transport (COG4114)
- YdhU: Thiosulfate reductase cytochrome b subunit (COG4117)
- ModC: ABC-type molybdate transport system, ATPase component ModC (COG4148)
- ModB: ABC-type molybdate transport system, permease component ModB (COG4149)
- CysP: ABC-type sulfate transport system, periplasmic component (COG4150)
- CysW: ABC-type sulfate transport system, permease component (COG4208)
- NosZ: Nitrous oxide reductase (COG4263)
- IucA: Siderophore synthetase component IucA/IucC/SbnC (COG4264)
- ChrB1: Chromate resistance protein ChrB1 (COG4275)
- CadD: Cadmium resistance protein CadD, predicted permease (COG4300)
- NosL: Nitrous oxide reductase accessory protein NosL (COG4314)
- Metal-independent carbonic anhydrase, L class (COG4337)
- Nitric oxide synthase, oxygenase domain (COG4362)
- FtrD: FtrD-like membrane polyferredoxin (COG4393)
- TauA: ABC-type taurine transport system, periplasmic component (COG4521)
- TauB: ABC-type taurine transport system, ATPase component (COG4525)
- ZnuA: ABC-type Zn2+ transport system, periplasmic component/surface adhesin ZnuA (COG4531)
- CorC: Mg2+ and Co2+ transporter CorC, contains CBS pair and CorC-HlyC domains (COG4535)
- CorB: Mg2+ and Co2+ transporter CorB, contains DUF21, CBS pair, and CorC-HlyC domains (COG4536)
- NorD: Nitric oxide reductase activation protein (COG4548)
- YcnI: Cu(II)-binding protein, possible copper chaperone, YcnI/DUF1775 family (COG4549)
- ChuT: ABC-type hemin transport system, periplasmic component (COG4558)
- ABC-type hemin transport system, ATPase component (COG4559)
- ChaB: Cation transport regulator ChaB (COG4572)
- FepB: ABC-type Fe2+-enterobactin transport system, periplasmic component (COG4592)
- FecB: ABC-type Fe3+-citrate transport system, periplasmic component (COG4594)
- CeuD: ABC-type enterochelin transport system, ATPase component (COG4604)
- CeuC: ABC-type enterochelin transport system, permease component (COG4605)
- CeuB: ABC-type enterochelin transport system, permease component (COG4606)
- CeuA: ABC-type enterochelin transport system, periplasmic component (COG4607)
- PvdE: ABC-type siderophore export system, fused ATPase and permease components (COG4615)
- FetA: ABC-type iron transporter FetAB, ATPase component (COG4619)
- HcaE: Phenylpropionate dioxygenase or related ring-hydroxylating dioxygenase, large terminal subunit (COG4638)
- RosB: Predicted Kef-type K+ transport protein, K+/H+ antiporter domain (COG4651)
- TupA: ABC-type tungstate transport system, periplasmic component (COG4662)
- PchG: Oxidoreductase (NAD-binding), involved in siderophore biosynthesis (COG4693)
- FepA: Outer membrane receptor for ferrienterochelin and colicins (COG4771)
- FecA: Outer membrane receptor for Fe3+-dicitrate (COG4772)
- FhuE: Outer membrane receptor for ferric coprogen and ferric-rhodotorulic acid (COG4773)
- Fiu: Outer membrane receptor for monomeric catechols (COG4774)
- PhnL: Alpha-D-ribose 1-methylphosphonate 5-triphosphate synthase subunit PhnL (COG4778)
- FepG: ABC-type enterobactin transport system, permease component (COG4779)
- NrfD: Membrane anchor for polysulfide/nitrite-type reductase, PsrC/NrfD family (COG4881)
- PstA: ABC-type phosphate transport system, auxiliary component PstA (COG4985)
- ABC-type anion transport system, duplicated permease component (COG4986)
- SPX domain-containing protein involved in vacuolar polyphosphate accumulation (COG5036)
- NEAT: Heme-binding NEAT domain (COG5386)
- CbtA: Putative cobalt transporter membrane subunit CbtA (COG5446)
- RcnB: Periplasmic regulator RcnB of Ni and Co efflux (COG5455)
- FixH: Nitrogen fixation protein FixH (COG5456)
- Fet4: Low affinity Fe/Cu permease (COG5478)
- SoxY: Sulfur oxidation protein SoxY (COG5501)
- CusF: Periplasmic Cu and Ag efflux protein CusF (COG5569)
- CnrX: Ni/Co/Cd-binding protein CnrX (heavy-metal resistance) (COG5612)
- CopD: Membrane protein involved in copper transport (COG5615)
